Polyamine pathway in patients with Diffuse Cutaneous Leishmaniasis
Differential expression of polyamine biosynthetic pathways in skin lesions and in plasma reveals distinct profiles in diffuse cutaneous leishmaniasis. Hayna Malta-Santos, et al. Sci Rep. 2020;10:10543. PMC7324605, F5

Polyamine pathway in patients with Diffuse Cutaneous Leishmaniasis. This illustration summarizes the data of Figs. and . The figure shows the cascade of the polyamine biosynthesis and highlights the parameters which were statistically significant in plasma and/or skin lesions of Diffuse Cutaneous Leishmaniasis (DCL) patients compared to the other clinical forms of tegumentary leishmaniasis in our study settings.

Possible Homo sapiens genes, matched automatically to the figure's text: SAT1, SRM, SMS
